Relations of Homo sapiens RBM10 in Comparative Toxicogenomics Database, through Pathway Commons
This database curates links between chemicals and genes. Its gene-to-gene pairs are inferred by rule, often only because both genes are linked to the same chemical, so the cited papers may not show a direct effect.

RBM10 is affected by 14-Deoxy-11,12-didehydroandrographolide [PMID 22101062]; 4,4'-sulfonyldiphenol [PMID 34186270]; Aflatoxin B2 alpha [PMID 30157460]; CGP 52608 [PMID 28238834]; Enterolactone [PMID 19167446]; FR900359 [PMID 37730182]; Lactic Acid [PMID 30851411]; N(alpha)-methyl-L-tryptophan [PMID 31054353]; Selenium [PMID 19244175]; acrolein [PMID 32845096]; aflatoxin B1 [PMID 30157460]; aristolochic acid A [PMID 33212167]; benzo[a]pyrene [PMID 27901495, 30157460]; benzo[e]pyrene [PMID 30157460]; bis(2-chloroethyl) sulfide [PMID 19845377]; bisphenol A [PMID 34186270]; caffeine [PMID 35688186]; cisplatin [PMID 27392435]; coumestrol [PMID 19167446]; ivermectin [PMID 32959892]; methapyrilene [PMID 30157460]; ozone [PMID 32845096, 35430440]; quercetin [PMID 35688186]; raloxifene hydrochloride [PMID 16497877]; ribonucleotide.
RBM10 is affected by sodium arsenite [PMID 33939924]; valproic acid [PMID 29154799].
RBM10 is in a complex with CAPRIN1; RORA.